MNXR165331: medium-chain acyl-CoA dehydrogenase

Reaction: a reduced electron-transfer flavoprotein + (2E)-phenyloct-2-enoyl-CoA = an oxidized electron-transfer flavoprotein + 8-phenyloctanoyl-CoA
Not balanced or not checked.
Compounds:
- a reduced electron-transfer flavoprotein (MNXM2229; metacycM:ETF-Reduced), C13H13N4O2*, charge 0, SMILES [*]CN1C2=C(C=C(C)C(C)=C2)NC2=C1NC(=O)NC2=O
- (2E)-phenyloct-2-enoyl-CoA (MNXM819627; metacycM:CPD1G01-2), C35H48N7O17P3S, charge -4, SMILES CC(C)(COP(=O)([O-])OP(=O)([O-])OC[C@H]1O[C@@H](N2C=NC3=C2N=CN=C3N)[C@H](O)[C@@H]1OP(=O)([O-])[O-])[C@@H](O)C(=O)NCCC(=O)NCCSC(=O)/C=C/CCCCCC1=CC=CC=C1
- an oxidized electron-transfer flavoprotein (MNXM53428; metacycM:ETF-Oxidized), C13H10N4O2*, charge -1, SMILES [*]CN1C2=CC(C)=C(C)C=C2N=C2C(=O)[N-]C(=O)N=C21
- 8-phenyloctanoyl-CoA (MNXM819540; metacycM:CPD-22508), C35H50N7O17P3S, charge -4, SMILES CC(C)(COP(=O)([O-])OP(=O)([O-])OC[C@H]1O[C@@H](N2C=NC3=C2N=CN=C3N)[C@H](O)[C@@H]1OP(=O)([O-])[O-])[C@@H](O)C(=O)NCCC(=O)NCCSC(=O)CCCCCCCC1=CC=CC=C1
EC numbers: 1.3.8.7 (medium-chain acyl-CoA dehydrogenase)

The same reaction in each source database:
- MetaCyc RXN1G01-39: 8-phenyloctanoyl-CoA + an oxidized electron-transfer flavoprotein + H+ => (2E)-phenyloct-2-enoyl-CoA + a reduced electron-transfer flavoprotein
